Automatic matches of the figure's words to Homo sapiens gene names (unchecked): NOX4, NOX1, MEF2B, JUNB

Caption: Redox switches in Nox. Control of translocation: Oxidants from various sources may affect the translocation of important regulatory subunits of Nox2 (and Nox1), p47phox, by oxidation of thiol groups in PKC with subsequent phosphorylation and translocation of these subunits to the membrane causing activation of and superoxide formation by Nox2 (and Nox1). Likewise, those oxidants cause oxidation of thiols in protein disulfide isomerase (PDIox) leading to association with p47phox (maybe also NoxO1 or NoxA1), translocation of this dimer to the membrane, and activation of Nox2 (and Nox1). Reduction of thiols in PDI (PDIred) targets the p47phox complex to the cytosol without activation of Nox. Control of expression: Oxidants contribute to the induction of Nox subunit expression via redox-sensitive transcription factors, but also affect the stability of their mRNA due to post-translational oxidative modification of mRNA-(de)stabilizing proteins, all of which leads to increased expression of Nox subunits. Since Nox4 activity is mainly controlled at the protein level, this pathway may be of great importance for this isoform. The inset shows the phorbol ester/diacylglycerol binding domain of PKCα with two zinc-sulfur clusters (ZnCys3) that function as redox switches in all PKC isoforms. The crystal structure was rendered from the protein database entry 2ELI (DOI:10.2210/pdb2eli/pdb) using the PyMOL Molecular Graphics System Version 1.2r1 (DeLano Scientific LLC). To see this illustration in color, the reader is referred to the web version of this article at www.liebertpub.com/ars
Paper: Mitochondrial Redox Signaling: Interaction of Mitochondrial Reactive Oxygen Species with Other Sources of Oxidative Stress. Eberhard Schulz, et al. Antioxid Redox Signal. 2014 Jan 10;20(2):308-324. PMC3887453, F2
Pathway figure: Mitochondrial Redox Signaling: Interaction of Mitochondrial Reactive Oxygen Species with Other Sources of Oxidative Stress
